2,3,3',4,4'-pentachlorobiphenyl
Oncorhynchus mykiss, Comparative Toxicogenomics Database, MeSH C067940

2,3,3',4,4'-pentachlorobiphenyl results in increased activity of protein:
- CYP1A1 (PMID 15091667)

2,3,3',4,4'-pentachlorobiphenyl results in increased expression of protein:
- CYP1A1 (PMID 15091667)
